Relations of Homo sapiens CDC42P4 in Comparative Toxicogenomics Database, through Pathway Commons

CDC42P4 is affected by aristolochic acid A [PMID 33212167].